Reaction: H2O2 + Homoveratric acid <-> 2 H2O + Oxidized donor (SABIO-RK)

Phanerochaete chrysosporium: lignin peroxidase (EC 1.11.1.14).
  H2O2 + Homoveratric acid => Oxidized donor + H2O; rate law Michaelis-Menten; pH 3.5; kcat 19 ± 1 s^-1, concentration(H2O2) 0.0003 M, Km(Homoveratric acid) 0.00014 ± 2e-05 M, concentration(unknown compound) 2e-07 M, concentration(Homoveratric acid) 0 to 0.002 M
Phanerochaete chrysosporium: lignin peroxidase (EC 1.11.1.14). Source: Mechanistic features of lignin peroxidase-catalyzed oxidation of substituted phenols and 1,2-dimethoxyarenes (PMID 12857756).
  Homoveratric acid + H2O2 => H2O + Oxidized donor; rate law Michaelis-Menten; pH 3.5; concentration(Homoveratric acid) 0 to 0.001 M, concentration(H2O2) 1e-06 M, Km(Homoveratric acid) 5.1e-05 ± 1.9e-05 M, concentration(unknown compound) 5e-07 M, kcat 15 ± 1 s^-1